Reaction: dIMP [side 1] = dIMP [side 2]
Mass and charge balanced. Transport between compartments.
Compounds:
- dIMP (MNXM1922; chebi:61194), C10H11N4O7P, charge -2, SMILES O=C1NC=NC2=C1N=CN2[C@H]1C[C@H](O)[C@@H](COP(=O)([O-])[O-])O1

The same reaction in each source database:
- BiGG: DIMP C10H12N4O7P [periplasm] = DIMP C10H12N4O7P [extracellular]
- BiGG: DIMP C10H12N4O7P [model boundary] = DIMP C10H12N4O7P [extracellular]
- ModelSEED: dIMP [inside] = dIMP [outside]

Names: DIMP transport via diffusion (extracellular to periplasm); DIMP exchange; dIMP transport via diffusion (extracellular to periplasm); DIMPtex; dIMP transport via diffusion

Source identifiers: BiGG DIMPtex, BiGG EX_dimp_e, ModelSEED rxn08342
MetaNetX MNXR97463
